Kinetic measurements of one enzymatic reaction
Oryctolagus cuniculus: L-gulonate 3-dehydrogenase (EC 1.1.1.45), CRYL1 (P14755). Source: Structural and functional characterization of rabbit and human L-gulonate 3-dehydrogenase (PMID 15809331).
  - forward direction; tissue liver; rate law Michaelis-Menten; pH 7, 25 °C; concentration(NADH) 0.0001 M, Km(2,3-Diketogulonate) 0.0061 M, Vmax 1.833e-05 mol s^-1 g^-1

Reaction: NADH + H+ + 2,3-Diketogulonate <-> NAD+ + 2-Ketogulonate (SABIO-RK)